Organism: Valeriana officinalis (Valerian) (Garden heliotrope)

Member: (-)-drimenol synthase, UniProt U3KYL2, EC 4.2.3.194
  (2E,6E)-farnesyl diphosphate + H2O => (5S,9S,10S)-drim-7-en-11-ol + diphosphate [RHEA:28290] PMID:25447532
  Cofactors: Mg(2+)
  Evidence for the pathway: curator inference

Pathway: terpenoid biosynthesis (secondary metabolite biosynthesis) in Valeriana officinalis (Valerian) (Garden heliotrope).
